Pathway: malonyl-CoA biosynthesis
Organism: Escherichia coli (strain K12)

Class: Lipid metabolism

Sub-pathway: malonyl-CoA from acetyl-CoA
Step 1 of 1: Acetyl-coenzyme A carboxylase carboxyl transferase subunit alpha, gene accA (b0185), UniProt P0ABD5, EC 2.1.3.15
  N(6)-carboxybiotinyl-L-lysyl-[protein] + acetyl-CoA = N(6)-biotinyl-L-lysyl-[protein] + malonyl-CoA [RHEA:54728] PMID:15066985
  Regulation: Competitively inhibited by pyrrolidine dione antibiotic moiramide B (CPD1).
  Location: Cytoplasm
  Function: Component of the acetyl coenzyme A carboxylase (ACC) complex. First, biotin carboxylase catalyzes the carboxylation of biotin on its carrier protein (BCCP) and then the CO(2) group is transferred by the carboxyltransferase to acetyl-CoA to form malonyl-CoA.
  Evidence for the pathway: by sequence model
Step 1 of 1: Biotin carboxylase, gene accC (b3256), UniProt P24182, EC 6.3.4.14
  N(6)-biotinyl-L-lysyl-[protein] + hydrogencarbonate + ATP = N(6)-carboxybiotinyl-L-lysyl-[protein] + ADP + phosphate + H(+) [RHEA:13501] PMID:16793549, PMID:19213731
  Cofactors: Mg(2+), Mn(2+)
  Evidence for the pathway: curator inference (PMID:16793549, PMID:19213731)
Step 1 of 1: Acetyl-coenzyme A carboxylase carboxyl transferase subunit beta, gene accD (b2316), UniProt P0A9Q5, EC 2.1.3.15
  N(6)-carboxybiotinyl-L-lysyl-[protein] + acetyl-CoA = N(6)-biotinyl-L-lysyl-[protein] + malonyl-CoA [RHEA:54728]
  Cofactors: Zn(2+)
  Regulation: Competitively inhibited by pyrrolidine dione antibiotic moiramide B (CPD1).
  Location: Cytoplasm
  Function: Component of the acetyl coenzyme A carboxylase (ACC) complex. Biotin carboxylase (BC) catalyzes the carboxylation of biotin on its carrier protein (BCCP) and then the CO(2) group is transferred by the transcarboxylase to acetyl-CoA to form malonyl-CoA.
  Function: Controls translation of mRNA for both itself and the alpha-subunit (accA) by binding to a probable hairpin in the 5' of the mRNA. Binding to mRNA inhibits translation; this is partially relieved by acetyl-CoA. Increasing amounts of mRNA also inhibit enzyme activity.
  Evidence for the pathway: by sequence model
